A compound

Properties:
* Formula: C10H10N4O5
* Exact mass: 266.0651
* Mol weight: 266.21

Reactions:
* 2 Inosine + Oxygen <=> 2 this compound + 2 H2O (R00055, EC 1.1.3.28)
* 2 this compound + Oxygen <=> 2 9-Riburonosylhypoxanthine (R05822, EC 1.1.3.28)

Name of this compound: 5'-Oxoinosine
KEGG compound C01993
Also called: 5'-Dehydroinosine

Cross-references:
* PubChem: 5090
* ChEBI: 27427
* J-GLOBAL: J2.734.892K
